11-dehydrocorticosterone
Mus musculus, Comparative Toxicogenomics Database, MeSH C003552

11-dehydrocorticosterone results in increased expression of mRNA:
- Il6 (PMID 30993381)

Interactions in context:
- HSD11B1 gene affects the susceptibility to 11-dehydrocorticosterone (PMID 16751407)
- HSD11B1 gene mutant form affects the abundance of 11-dehydrocorticosterone (PMID 25061560)
- HSD11B1 protein results in increased metabolism of 11-dehydrocorticosterone (PMID 16751407)
- 11-dehydrocorticosterone promotes the reaction [[trimethyltin chloride results in increased abundance of trimethyltin] which results in increased expression of IL6 mRNA] (PMID 30993381)

Effects on cell and tissue processes:
- [Heroin affects steroid metabolic process] which results in decreased abundance of 11-dehydrocorticosterone, in Liver (PMID 36502556)
